Organism: Rattus norvegicus
Source: miRTarBase
Content: experimentally tested microRNA to target interactions; genes are those of the organism named

Repressed targets with strong evidence (3):
- Isl1 (ISL LIM homeobox 1): Immunofluorescence, Luciferase reporter assay (site UAUAUUGGUCAUUGCCUUGCCAA); PMID 23270756
- Klf5 (KLF transcription factor 5): Reporter assay; PMID 19542014
- Satb2 (SATB homeobox 2): qRT-PCR, Western blot; PMID 23768901

microRNA: rno-miR-31a-5p
